A KEGG ortholog group

Name of this ortholog: AP-1 complex-associated regulatory protein
KEGG ortholog K28417
Symbol: AP1AR

Genes in model organisms
  Homo sapiens (human): AP1AR
  Rattus norvegicus (rat): Ap1ar
